glnR regulon
Bacillus subtilis 168, CoryneRegNet 7

Regulator gene: BSU_17450, transcriptional regulator (nitrogen metabolism)

Targets (4):
- nasA (BSU_03330), putative nitrate transporter: site GTGTCACAAAAACTTACAC, experimental (DBTBS), PMID 7836289
Operon starting at BSU_03320
  - nasB (BSU_03320), assimilatory nitrate reductase (electron transfer subunit NasB): site GTGTAAGTTTTTGTGACAC, experimental (DBTBS), PMID 7836289
Operon starting at BSU_36660
  - ureA (BSU_36660), urease (gamma subunit): site TGTAAACTTTTATAACA and TGTGAATAAATATAACA, experimental (DBTBS), PMID 9287005
Operon starting at BSU_17450
  - glnR (BSU_17450), transcriptional regulator (nitrogen metabolism): site TGACACATAATATAACA and TGTTAAGAATCCTTACA, experimental (DBTBS), PMID 1346263
